# Alanine and aspartate metabolism: reactions of human microbiome metabolites

Source: MiMeDB, the Microbial Metabolites Database

## Reactions (main precursor => main product)
L-Alanine => Glycine; enzyme: alanine--glyoxylate aminotransferase 2; type: alanine-glyoxylate transaminase (irreversible), mitochondrial; source KEGG; VMH
L-Alanine => Glycine; enzyme: alanine-glyoxylate aminotransferase; type: alanine-glyoxylate transaminase (irreversible),, peroxisomal; source KEGG; VMH
L-Asparagine => L-Aspartic acid; enzyme: asparaginase like 1; type: l-asparaginase, mitochondrial; source KEGG; VMH
Oxoglutaric acid => L-Glutamic acid; enzyme: glutamic-oxaloacetic transaminase 2, mitochondrial; type: aspartate transaminase; source KEGG; VMH